Selenocysteinyl-tRNA(Sec) biosynthesis in Chlamydia abortus (strain DSM 27085 / S26/3) (Chlamydophila abortus)

Class: Aminoacyl-tRNA biosynthesis

Sub-pathway: L-seryl-tRNA(Sec) from L-serine and tRNA(Sec)
Step 1 of 1: Serine--tRNA ligase, gene serS (CAB865), UniProt Q5L4Z0, EC 6.1.1.11
  tRNA(Ser) + L-serine + ATP = L-seryl-tRNA(Ser) + AMP + diphosphate + H(+) [RHEA:12292]
  tRNA(Sec) + L-serine + ATP = L-seryl-tRNA(Sec) + AMP + diphosphate + H(+) [RHEA:42580]
  Location: Cytoplasm
  Function: Catalyzes the attachment of serine to tRNA(Ser). Is also able to aminoacylate tRNA(Sec) with serine, to form the misacylated tRNA L-seryl-tRNA(Sec), which will be further converted into selenocysteinyl-tRNA(Sec).
  Evidence for the pathway: by sequence model
